A glycan

## Properties
- Mass: 1579.4 (Cer)
- Composition: (Gal)2 (GalNAc)1 (Glc)1 (Neu5Ac)2 (Neu5Gc)1 (Cer)1

This glycan is GT1b-NeuGc.
KEGG glycan G02694
Also called: (Gal)2 (GalNAc)1 (Glc)1 (Neu5Ac)2 (Neu5Gc)1 (Cer)1

## Cross-references
- CCSD
- GlyTouCan: G94976BB
- JCGGDB: JCGG-STR028688
